Pathway figure: GBPs regulate host antiviral innate immune signaling pathways
Paper: When human guanylate-binding proteins meet viral infections. Rongzhao Zhang, et al. J Biomed Sci. 2021;28:17. PMC7934404, F2
Possible Homo sapiens genes, matched automatically to the figure's text: MAVS, GBP5, GBP7, IRF3, IRF7, STAT2, GBP4

Caption: GBPs regulate host antiviral innate immune signaling pathways. a GBP4 negatively regulates IFN-I by impairing TRAF6-mediated ubiquitination and transactivation of IRF7. GBP5 represses replication of IAV by interacting with the NF-κB-essential modulator complex to promote IFN and proinflammatory factors expression. b GBP7 impedes NF-κB translocation to the nucleus by preventing the phosphorylation of IκBα and inhibits the JAK–STAT signaling pathway by attenuating the phosphorylation of STAT1 and STAT2. P phosphate, Ub ubiquitin
